Caption: Metabolomic analysis of the arginine metabolism of the four cervical cell lines. C33A cells displayed potentiation of arginine metabolism. Biochemicals displaying salient changes among the four cell types are shown as box plots. Each box plot provides a measure of scaled intensity, normalised by protein content. The relevant pathway map of arginine metabolism is also shown.
Paper: Metabolic rewiring is associated with HPV-specific profiles in cervical cancer cell lines. Kalliopi I. Pappa, et al. Sci Rep. 2021;11:17718. PMC8421399, F7
Pathway figure: Metabolic rewiring is associated with HPV-specific profiles in cervical cancer cell lines
